triethyl-(beta-4-stilbenoxyethyl)ammonium
organism not stated, Comparative Toxicogenomics Database, MeSH C118602

Triethyl-(beta-4-stilbenoxyethyl)ammonium results in decreased activity of protein:
- CHRNA7 (PMID 24380835)
